EMA19 (SGD:S000004040)
GO-CAM causal activity model. Organism: Saccharomyces cerevisiae S288C.

Annotated activities:
- EMA19 has no recorded molecular function [no data found: GO_REF:0000015]
Other statements:
- EMA19 (located in endoplasmic reticulum) [high throughput direct assay: PMID 14562095]